6-Ketoprostaglandin F1 alpha
organism not stated, Comparative Toxicogenomics Database, MeSH D015121

Interactions in context:
- AGT protein results in decreased abundance of 6-Ketoprostaglandin F1 alpha (PMID 19451898)
- Rosiglitazone inhibits the reaction [AGT protein results in decreased abundance of 6-Ketoprostaglandin F1 alpha] (PMID 19451898)
- TLR4 mRNA affects the reaction [Rosiglitazone inhibits the reaction [AGT protein results in decreased abundance of 6-Ketoprostaglandin F1 alpha]] (PMID 19451898)
